Curated chemical-gene interactions, Comparative Toxicogenomics Database
Organism: Rattus norvegicus

The compound results in increased expression of mRNA:
- Ccn2, Col1a1, Col3a1, Cybb, Nox1, Serpine1, Tgfb1 (PMID 25766432)
- Acta2, Rela, Spp1, Tnf (PMID 28866419)

The compound results in increased expression of protein:
- Ctnnb1, Fn1 (PMID 28866419)
- Fgf23, Pth (PMID 16272627)

The compound results in decreased expression of protein:
- Cdh1 (PMID 28866419)
- Hdac2 (PMID 35753429)

The compound results in decreased activity of protein:
- Acmsd (PMID 11758903)

The compound results in decreased expression of mRNA:
- Pparg (PMID 28866419)

The compound results in increased stability of mRNA:
- Pth (PMID 18583400)

Interactions in context:
- Erhuang formula inhibits the reaction [the compound results in increased expression of ACTA2 mRNA] (PMID 28866419)
- pirfenidone inhibits the reaction [the compound results in increased expression of ACTA2 mRNA] (PMID 28866419)
- AQP9 protein results in increased uptake of the compound (PMID 9733774)
- linalool inhibits the reaction [[Phosphates co-treated with the compound] results in increased expression of CAT protein] (PMID 30466616)
- [Phosphates co-treated with the compound] results in increased expression of CAT protein (PMID 30466616)
- camostat inhibits the reaction [the compound results in increased expression of CCN2 mRNA] (PMID 25766432)
- Erhuang formula inhibits the reaction [the compound results in decreased expression of CDH1 protein] (PMID 28866419)
- pirfenidone inhibits the reaction [the compound results in decreased expression of CDH1 protein] (PMID 28866419)
- camostat inhibits the reaction [the compound results in increased expression of COL1A1 mRNA] (PMID 25766432)
- camostat inhibits the reaction [the compound results in increased expression of COL3A1 mRNA] (PMID 25766432)
- Erhuang formula inhibits the reaction [the compound results in increased expression of CTNNB1 protein] (PMID 28866419)
- pirfenidone inhibits the reaction [the compound results in increased expression of CTNNB1 protein] (PMID 28866419)
- camostat inhibits the reaction [the compound results in increased expression of CYBB mRNA] (PMID 25766432)
- Erhuang formula inhibits the reaction [the compound results in increased expression of FN1 protein] (PMID 28866419)
- pirfenidone inhibits the reaction [the compound results in increased expression of FN1 protein] (PMID 28866419)
- the compound results in increased expression of and results in increased phosphorylation of FOXO3 protein (PMID 35753429)
- [the compound co-treated with Phosphorus] results in increased metabolism of HNRNPD protein (PMID 16291838)
- the compound promotes the reaction [HNRNPD protein binds to PTH 3' UTR] (PMID 18583400)
- N-(2-chlorophenylpropyl)-1-(3-methoxyphenyl)ethylamine inhibits the reaction [[the compound co-treated with Phosphorus] results in increased metabolism of HNRNPD protein] (PMID 16291838)
- the compound inhibits the reaction [KHSRP protein binds to PTH 3' UTR] (PMID 18583400)
- camostat inhibits the reaction [the compound results in increased expression of NOX1 mRNA] (PMID 25766432)
- pirfenidone inhibits the reaction [the compound results in decreased expression of PPARG mRNA] (PMID 28866419)
- [the compound co-treated with Phosphorus] results in increased expression of PTH mRNA (PMID 16291838)
- [the compound co-treated with Phosphorus] results in increased expression of PTH protein (PMID 16291838)
- N-(2-chlorophenylpropyl)-1-(3-methoxyphenyl)ethylamine inhibits the reaction [[the compound co-treated with Phosphorus] results in increased expression of PTH protein] (PMID 16291838)
- Erhuang formula inhibits the reaction [the compound results in increased expression of RELA mRNA] (PMID 28866419)
- pirfenidone inhibits the reaction [the compound results in increased expression of RELA mRNA] (PMID 28866419)
- linalool inhibits the reaction [[Phosphates co-treated with the compound] results in increased expression of RUNX2 mRNA] (PMID 30466616)
- [Phosphates co-treated with the compound] results in increased expression of RUNX2 mRNA (PMID 30466616)
- camostat inhibits the reaction [the compound results in increased expression of SERPINE1 mRNA] (PMID 25766432)
- linalool inhibits the reaction [[Phosphates co-treated with the compound] results in increased expression of SLC20A1 mRNA] (PMID 30466616)
- [Phosphates co-treated with the compound] results in increased expression of SLC20A1 mRNA (PMID 30466616)
- Erhuang formula inhibits the reaction [the compound results in increased expression of SPP1 mRNA] (PMID 28866419)
- linalool inhibits the reaction [[Phosphates co-treated with the compound] results in increased expression of SPP1 mRNA] (PMID 30466616)
- [Phosphates co-treated with the compound] results in increased expression of SPP1 mRNA (PMID 30466616)
- pirfenidone inhibits the reaction [the compound results in increased expression of SPP1 mRNA] (PMID 28866419)
- camostat inhibits the reaction [the compound results in increased expression of TGFB1 mRNA] (PMID 25766432)
- Erhuang formula inhibits the reaction [the compound results in increased expression of TGFB1 mRNA] (PMID 28866419)
- pirfenidone inhibits the reaction [the compound results in increased expression of TGFB1 mRNA] (PMID 28866419)
- Erhuang formula inhibits the reaction [the compound results in increased expression of TNF mRNA] (PMID 28866419)
- pirfenidone inhibits the reaction [the compound results in increased expression of TNF mRNA] (PMID 28866419)

Effects on cell and tissue processes:
- [Selenium deficiency affects adenine metabolic process] which results in increased abundance of the compound, in Heart (PMID 38796086)
- [bis(2-ethylhexyl) 2,3,4,5-tetrabromophthalate affects cellular metabolic process] which results in increased abundance of the compound, in Serum (PMID 38969211)
- the compound affects creatinine metabolic process, in Plasma (PMID 35753429)
- [the compound affects creatinine metabolic process] which results in increased abundance of Creatinine, in Plasma (PMID 35753429)
- the compound results in increased leukocyte migration involved in inflammatory response, in Kidney (PMID 28866419)
- Erhuang formula inhibits the reaction [the compound results in increased leukocyte migration involved in inflammatory response], in Kidney (PMID 28866419)
- linalool inhibits the reaction [[[Phosphates co-treated with the compound] affects lipid catabolic process] which results in increased abundance of Malondialdehyde], in Aorta (PMID 30466616)
- [Phosphates co-treated with the compound] affects lipid catabolic process, in Aorta (PMID 30466616)
- [[Phosphates co-treated with the compound] affects lipid catabolic process] which results in increased abundance of Malondialdehyde, in Aorta (PMID 30466616)
- [acetosulfame affects nucleobase metabolic process] which results in decreased abundance of the compound, in Feces (PMID 35588986)

Compound: Adenine (MeSH D000225)
